Reaction: (R)-3-hydroxy-3-methyl-2-oxopentanoate = (S)-2-ethyl-2-hydroxy-3-oxobutanoate
Mass and charge balanced.
Compounds:
- (R)-3-hydroxy-3-methyl-2-oxopentanoate (MNXM1091755; chebi:49257), C6H9O4, charge -1, SMILES CC[C@@](C)(O)C(=O)C(=O)[O-]
- (S)-2-ethyl-2-hydroxy-3-oxobutanoate (MNXM726902; chebi:49256), C6H9O4, charge -1, SMILES CC[C@](O)(C(C)=O)C(=O)[O-]

The same reaction in each source database:
- KEGG: (S)-2-Aceto-2-hydroxybutanoate <=> (R)-3-Hydroxy-3-methyl-2-oxopentanoate
- MetaCyc: (S)-2-aceto-2-hydroxybutanoate = (R)-3-hydroxy-3-methyl-2-oxopentanoate
- Rhea: (S)-2-ethyl-2-hydroxy-3-oxobutanoate = (R)-3-hydroxy-3-methyl-2-oxopentanoate
- ModelSEED: 2-Aceto-2-hydroxybutanoate = (R)-3-Hydroxy-3-methyl-2-oxopentanoate
- VMH: (S)-2-Aceto-2-hydroxybutanoate => (R)-3-Hydroxy-3-methyl-2-oxopentanoate

Names: (S)-2-aceto-2-hydroxybutanoate:NADP+ oxidoreductase (isomerizing); (S)-2-Aceto-2-hydroxybutanoate:NADP+ oxidoreductase (isomerizing); R05069; ketol-acid reductoisomerase; rxn865_p; rxn865_c; rxn865_m; R_KARI; ketol-acid reductoisomerase (NADP(+)); 2-acetolactate mutase
EC numbers: 1.1.1.86 (ketol-acid reductoisomerase (NADP(+))); 5.4.99.3 (2-acetolactate mutase)
Source identifiers: KEGG R05069, MetaCyc RXN-14106, Rhea 25404, ModelSEED rxn03436, ModelSEED rxn32760, ModelSEED rxn32797, ModelSEED rxn32798, ModelSEED rxn35529, VMH 2AHBUTI
MetaNetX MNXR191966
